Target: SQOR
Organism: Homo sapiens
Identifier: Q9Y6N5
Protein name: Sulfide:quinone oxidoreductase, mitochondrial

Regulation collected from pathway and interaction resources:
AR (Androgen receptor) regulates transcription of SQOR [HTRIdb; PMID 20610535]

Intercellular roles and location: intracellular